Biotin metabolism in Thermotoga maritima MSB8
Subsystem of Published model T_Maritima, a genome-scale metabolic model of Thermotoga maritima MSB8. It holds 1 reaction and 1 gene.
The model file names no subsystems; reactions are grouped by the subsystem or pathway that their identifiers have in BiGG, VMH, KEGG or MetaCyc, so a group may be only a fragment of its pathway.

1. biotin-[acetyl-CoA-carboxylase] ligase, EC 6.2.1.11, 6.3.4.10, 6.3.4.11
   ATP + Biotin + H+ → Biotinyl-5'-AMP + Diphosphate  (cytoplasm)
   Genes: TM_0224